Ectonucleoside triphosphate diphosphohydrolase 6 (gene ENTPD6, UniProt O75354, HMDBP00878, locus 20p11.21); also called CD39 antigen-like 2, NTPDase 6

Organism: Homo sapiens
EC: 3.6.1.6
Location: Cytoplasmic; Golgi apparatus membrane; Secreted; Single-pass type II membrane protein
General function: Involved in hydrolase activity
Specific function: Might support glycosylation reactions in the Golgi apparatus and, when released from cells, might catalyze the hydrolysis of extracellular nucleotides. Hydrolyzes preferentially nucleoside 5'-diphosphates, nucleoside 5'-triphosphates are hydrolyzed only to a minor extent, there is no hydrolysis of nucleoside 5'-monophosphates. The order of activity with different substrates is GDP > IDP >> UDP = CDP >> ADP (By similarity).
Domains: GDA1_CD39 (PF01150)

Reactions
A nucleoside diphosphate + Water = a nucleotide + Phosphate (experimental data)
reaction R00155 (experimental data)
reaction R00328 (experimental data)
reaction R00961 (experimental data)

Pathways
Purine metabolism (map00230); Pyrimidine metabolism (map00240)

Associated metabolites
Calcium; Magnesium; ADP; Guanosine diphosphate; CDP; dTDP; Inosinic acid; Uridine 5'-monophosphate; Uridine 5'-diphosphate; Guanosine monophosphate; Phosphate; Water; IDP

Gene Ontology
Biological process: response to calcium ion; response to magnesium ion
Cellular component: integral to membrane; cell surface; Golgi membrane; extracellular space
Function: catalytic activity; hydrolase activity
Molecular function: nucleoside-triphosphatase activity; guanosine-5'-triphosphate,3'-diphosphate diphosphatase activity; uridine-diphosphatase activity

References
PMID 15489334, PMID 11780052, PMID 17974005, PMID 9676430, PMID 19007248, PMID 14529283, PMID 11041856